Hierarchy of repair pathways choice in mammalian cell
Methods Favoring Homology-Directed Repair Choice in Response to CRISPR/Cas9 Induced-Double Strand Breaks. Han Yang, et al. Int J Mol Sci. 2020 Sep;21(18):6461. PMC7555059, Figure 1

The hierarchy of repair pathways choice in mammalian cell. NHEJ (nonhomologous end joining) is the first choice DSB (double strands break) repair pathway in mammalian cells, occurring in all cell cycle phase. Preliminary end resection is necessary for the DSB repair according to HDR (homology-directed repair), SSA (single-strand annealing), and alt-NHEJ (alternative NHEJ) mechanisms. Resection during alt-NHEJ is relatively short, and extended resection favors HDR. SSA can function opportunistically on ssDNA (single strand DNA) ends or on recombination intermediates, especially RAD51, by hijacking the HDR process.

Automatic matches of the figure's words to Homo sapiens gene names (unchecked): EXO1, RAD51, PAXX, BRCA1, POLE, XRCC4, XRCC1, BRCA2, RAD52
